Ortholog: sarcosine oxidase / L-pipecolate oxidase
KEGG ortholog K00306
Symbol: PIPOX
EC: 1.5.3.1, 1.5.3.7

## Reactions catalysed
* Sarcosine + H2O + Oxygen <=> Glycine + Formaldehyde + Hydrogen peroxide (R00610)
* L-Pipecolate + Oxygen <=> (S)-2,3,4,5-Tetrahydropyridine-2-carboxylate + Hydrogen peroxide (R02204)

## Pathways
* Glycine, serine and threonine metabolism (map00260)
* Lysine degradation (map00310)
* Metabolic pathways (map01100)
* Microbial metabolism in diverse environments (map01120)
* Peroxisome (map04146)

## Modules
* Betaine metabolism, animals, betaine => glycine (M00974)

## Functional classification
* Enzymes > 1. Oxidoreductases > 1.5  Acting on the CH-NH group of donors > 1.5.3  With oxygen as acceptor > 1.5.3.1  sarcosine oxidase (formaldehyde-forming)
* Enzymes > 1. Oxidoreductases > 1.5  Acting on the CH-NH group of donors > 1.5.3  With oxygen as acceptor > 1.5.3.7  L-pipecolate oxidase

## Genes in model organisms
* Homo sapiens (human): PIPOX
* Mus musculus (house mouse): Pipox
* Caenorhabditis elegans (nematode): C15B12.1
* Arabidopsis thaliana (thale cress): AT2G24580
* Rattus norvegicus (rat): Pipox
* Danio rerio (zebrafish): pipox
* Schizosaccharomyces pombe (fission yeast): fap1
* Oryza sativa japonica (Japanese rice): 107276062, 4327296, 4352447

## Cross-references
* COG: COG0665
* GO: 0008115 0050031

## References
* Dodt G et al. L-Pipecolic acid oxidase, a human enzyme essential for the degradation of L-pipecolic acid, is most similar to the monomeric sarcosine oxidases. Biochem J 345 Pt 3:487-94 (2000) doi:10.1042/bj3450487
* Yoshida N et al. Characterization of two fructosyl-amino acid oxidase homologs of Schizosaccharomyces pombe. J Biosci Bioeng 97:278-80 (2004) doi:10.1016/S1389-1723(04)70204-2
